MNXR121250: reaction in the MetaNetX namespace

Reaction: a 3' phosphooligo-deoxyribonucleotide (MNXM162915) + an [RNA ligase]-Ntau-(5'-guanosyl-phosphono)-L-histidine (MNXM163711) + H(+) (MNXM1) = a [DNA]-(3')-diphospho-(5')-guanosine (MNXM163714) + an [RNA ligase]-L-histidine (MNXM163735)
Mass and charge balanced.

The same reaction in each source database:
- MetaCyc RXN-17906: an [RNA ligase]-Ntau-(5'-guanosyl-phosphono)-L-histidine + a [DNA]-nucleotide-3'-phosphate + H+ => a [DNA]-(3')-diphospho-(5')-guanosine + an [RNA ligase]-L-histidine
